Curated chemical-gene interactions, Comparative Toxicogenomics Database
Organism: Mesocricetus auratus

Interactions in context:
- the compound inhibits the reaction [Okadaic Acid results in increased phosphorylation of ADRA1B protein] (PMID 10683197)

Compound: Staurosporine (MeSH D019311)
